dodecanoyl-[acyl-carrier-protein]:malonyl-[acyl-carrier-protein] C-acyltransferase (decarboxylating)
KEGG reaction R04726

Equation:
Dodecanoyl-[acyl-carrier protein] + Malonyl-[acyl-carrier protein] <=> 3-Oxotetradecanoyl-[acp] + CO2 + Acyl-carrier protein

Compounds:
  CO2 (C00011, CO2)
  Acyl-carrier protein (C00229, HSR)
  Malonyl-[acyl-carrier protein] (C01209, C3H3O3SR)
  Dodecanoyl-[acyl-carrier protein] (C05223, C12H23OSR)
  3-Oxotetradecanoyl-[acp] (C05759, C14H25O2SR)

Substrate-product pairs:
  Acyl-carrier protein / Dodecanoyl-[acyl-carrier protein] (RC00039)
  Dodecanoyl-[acyl-carrier protein] / 3-Oxotetradecanoyl-[acp] (RC02728)
  Malonyl-[acyl-carrier protein] / 3-Oxotetradecanoyl-[acp] (RC02888)

Pathways:
  Fatty acid biosynthesis (map00061)
  Metabolic pathways (map01100)
  Fatty acid metabolism (map01212)

Modules:
  Fatty acid biosynthesis, elongation (M00083)

Enzymes:
  beta-ketoacyl-[acyl-carrier-protein] synthase II (EC 2.3.1.179)
  beta-ketoacyl-[acyl-carrier-protein] synthase I (EC 2.3.1.41)
  fatty-acid synthase system (EC 2.3.1.85)
  fatty-acyl-CoA synthase system (EC 2.3.1.86)
  (EC 2.3.1.-)

Orthologs:
  3-oxoacyl-[acyl-carrier-protein] synthase I (fabB, K00647): E. coli fabB
  fatty acid synthase, animal type (FASN, K00665): human FASN
  fatty acid synthase subunit alpha, fungi type (FAS2, K00667): budding yeast FAS2
  3-oxoacyl-[acyl-carrier-protein] synthase II (fabF, OXSM, K09458): human OXSM; budding yeast CEM1; Arabidopsis FAB1, AT2G04540, KASI; E. coli fabF
  fatty acid synthase, bacteria type (fas, K11533)

Cross-references:
  RHEA: 41887
